Network: GBE1 deficiency in glycogen biosynthesis
KEGG network element N00714, Homo sapiens
Type: Variant

## Definition
Glc-1P -- UGP2 >> (GYG1/2+GYS1/2) >> GBE1*

## Steps
1. Glc-1P (D-Glucose 1-phosphate) is processed by UGP2, then (GYG1/2+GYS1/2) ((GYG1, GYG2)+(GYS1, GYS2)).
2. The mutant GBE1* fails to act on the product of (GYG1/2+GYS1/2).

## Variants
  2632v1 (GBE1*)  GBE1 deficiency

## Metabolites
  D-Glucose 1-phosphate (C00103)

## Genes
  UGP2; UDP-glucose pyrophosphorylase 2 (GeneID 7360)
  GYG1; glycogenin 1 (GeneID 2992)
  GYG2; glycogenin 2 (GeneID 8908)
  GYS1; glycogen synthase 1 (GeneID 2997)
  GYS2; glycogen synthase 2 (GeneID 2998)
  GBE1; 1,4-alpha-glucan branching enzyme 1 (GeneID 2632)

## Network maps
  Glycogen metabolism (nt06017)

## Diseases
  Glycogen storage disease (H00069)
  Glycogen storage disease type IV (H01942)

## References
  Bruno C et al. Clinical and genetic heterogeneity of branching enzyme deficiency (glycogenosis type IV). Neurology 63:1053-8 (2004) doi:10.1212/01.WNL.0000138429.11433.0D
